Ortholog: dynein axonemal assembly factor 8
KEGG ortholog K25423
Symbol: DNAAF8

Functional classification
  KEGG Orthology (KO) > Brite Hierarchies > Protein families: signaling and cellular processes > Cilium and associated proteins
  KEGG Orthology (KO) > Brite Hierarchies > Protein families: signaling and cellular processes > Cytoskeleton proteins
  Cilium and associated proteins > Motile cilia and associated proteins > Dynein assembly factors
  Cytoskeleton proteins > Eukaryotic cytoskeleton proteins > Microtubules > Tubulin-binding proteins > Dyneins > Dynein-related proteins

Genes in model organisms
  Homo sapiens (human): DNAAF8
  Mus musculus (house mouse): Dnaaf8
  Rattus norvegicus (rat): Dnaaf8
  Danio rerio (zebrafish): 101882899

References
  Lee C et al. Functional partitioning of a liquid-like organelle during assembly of axonemal dyneins. Elife 9:e58662 (2020) PMID:33263282
